# CBP (sarcoplasmic calcium-binding protein)

Organism: Drosophila melanogaster
Source: DroID transcription factor to gene interactions

Targets from modENCODE-24-JAN-11 (1362):
14-3-3epsilon, 14-3-3zeta, ABCB7, Abi, abs, Acat1, Acat2, Acbp1, Acf, achi, Acn, Actn, ACXD, Acyp2, Ada, Aduk, ago, Agpat3, Akap200, Akt, AlaRS, alc, Alh, alien, alph,
alpha-Man-IIa, alpha-Spec, alphaTub84D, Ama, Amun, amx, ana1, Anp, Ant2, AnxB11, AP-1gamma, AP-1mu, AP-1sigma, AP-2alpha, Apc, Apc2, APC4, APP-BP1, Aptx, Arf4, Arf6, ArfGAP3, Arglu1, Arl1, Arp10,
Arp8, Art1, Art3, AsnRS, AspRS, asrij, asRNA:CR42254, Asx, Atg1, Atg10, Atg12, Atg13, Atg18a, Atg18b, Atg2, Atg3, ATPsynD, Atu, Atx2, Atxn7, aurA, Axud1, B4, B52, babo,
baf, Bap111, Bap170, Bap55, barr, Bdp1, bdwf, BEAF-32, beag, betaggt-I, betaGlu, Bgb, BHD, bic, Bicra, bigmax, Bka, Blos3, BNIP3, bnk, bon, bora, Br140, brm, Bruce,
BRWD3, Bsg, BtbVII, Bub1, Bub3, Bug22, bys, ca, cactin, Caf1-105, Cals, caly, Camp, Cap-D2, Cap-D3, Cap-H2, Caper, car, Catsup, Cbp20, Ccdc58, Cchl, CCT3, CCT5, Cdc37,
CdGAPr, cdi, Cdk2, Cdk7, CenG1A, cer, Cf2, cg, CG10053, CG10098, CG10222, CG10274, CG10286, CG10324, CG10431, CG10445, CG10466, CG10492, CG10576, CG10803, CG10958, CG10979, CG11018, CG11050, CG11164,
CG11170, CG11200, CG11382, CG11456, CG11583, CG11777, CG11808, CG11970, CG11986, CG12016, CG12093, CG12104, CG12112, CG12159, CG12241, CG12301, CG12341, CG12379, CG12384, CG12576, CG12659, CG12713, CG12818, CG12822, CG12909,
CG12948, CG12984, CG13005, CG13096, CG13151, CG1316, CG1317, CG13192, CG13295, CG13339, CG13365, CG13367, CG13392, CG13398, CG13623, CG13625, CG13894, CG13926, CG14074, CG14135, CG1416, CG14270, CG14352, CG14561, CG14641,
CG14647, CG14667, CG14710, CG14711, CG14829, CG14864, CG14907, CG14965, CG14995, CG15012, CG15027, CG15107, CG15111, CG15118, CG1513, CG15141, CG15317, CG15356, CG15362, CG15386, CG15387, CG15390, CG15435, CG15443, CG15445,
CG15480, CG15484, CG15514, CG15535, CG15701, CG15706, CG15771, CG15814, CG15877, CG15908, CG1671, CG16717, CG16721, CG16736, CG1677, CG16812, CG17002, CG17059, CG17068, CG17221, CG17327, CG17328, CG1737, CG17385, CG17574,
CG17597, CG17660, CG17776, CG1789, CG1792, CG17977, CG18048, CG18170, CG18259, CG18476, CG18542, CG18549, CG18661, CG18787, CG18789, CG18853, CG1910, CG2017, CG2059, CG2124, CG2182, CG2260, CG2691, CG2698, CG2818,
CG2889, CG2931, CG30015, CG30020, CG3008, CG30291, CG30379, CG3038, CG30380, CG30389, CG30496, CG3071, CG31111, CG31141, CG31156, CG31195, CG31441, CG31460, CG31523, CG31635, CG3184, CG31922, CG31955, CG31957, CG32022,
CG32075, CG32104, CG32176, CG3224, CG3225, CG32276, CG32318, CG32452, CG32801, CG3281, CG32856, CG32939, CG33116, CG33230, CG33672, CG33791, CG34015, CG34116, CG34132, CG34163, CG34179, CG34263, CG34288, CG34316, CG3434,
CG3436, CG3437, CG34376, CG3534, CG3552, CG3558, CG3609, CG3634, CG3652, CG3776, CG3792, CG4022, CG4041, CG4042, CG4101, CG42239, CG42258, CG4230, CG42360, CG42361, CG42371, CG42455, CG42488, CG42542, CG42553,
CG42554, CG42568, CG42633, CG42637, CG42724, CG4294, CG4338, CG43394, CG4360, CG43658, CG4440, CG4455, CG44774, CG44838, CG4497, CG4558, CG4619, CG4630, CG4646, CG4658, CG4707, CG4820, CG4911, CG4942, CG5013,
CG5098, CG5104, CG5116, CG5245, CG5377, CG5439, CG5445, CG5500, CG5515, CG5543, CG5554, CG5569, CG5641, CG5645, CG5757, CG5793, CG5815, CG5846, CG5961, CG5986, CG6073, CG6179, CG6180, CG6191, CG6276,
CG6511, CG6565, CG6610, CG6621, CG6665, CG6674, CG6686, CG6707, CG6712, CG6766, CG6769, CG6805, CG6923, CG6961, CG7006, CG7029, CG7044, CG7071, CG7083, CG7099, CG7139, CG7156, CG7183, CG7218, CG7220,
CG7222, CG7394, CG7453, CG7518, CG7556, CG7564, CG7656, CG7745, CG7785, CG7791, CG7841, CG7849, CG7879, CG7943, CG7988, CG7997, CG8036, CG8043, CG8093, CG8112, CG8149, CG8155, CG8173, CG8176, CG8188,
CG8204, CG8281, CG8298, CG8320, CG8323, CG8388, CG8389, CG8414, CG8435, CG8441, CG8478, CG8531, CG8569, CG8677, CG8728, CG8777, CG8788, CG8818, CG8833, CG8860, CG8929, CG8993, CG9018, CG9135, CG9205,
CG9231, CG9257, CG9330, CG9406, CG9410, CG9426, CG9536, CG9662, CG9784, CG9853, CG9921, CG9951, CG9961, Chi, chic, chif, CHOp24, Chrac-14, Chro, Cht11, CIAPIN1, cic, Ciz1, Cka, CkIIalpha-i1,
CkIIbeta, Cks85A, CLIP-190, ClpP, clu, Cnb, cnir, cnn, Cog2, conv, Coq4, Coq8, Coq9, corn, coro, Cox11, Cox17, COX5A, COX8, Cp110, Cp190, Cpes, Cpsf160, CR30409, Crag,
crc, CREG, CRIF, CSN3, CSN7, CtIP, Ctr1A, CtsL4, Ctu1, Cul1, Cul5, cv, Cwc25, CycB, D12, D19B, d4, da, Daao1, daed, Daxx, dco, DCP1, DCTN1-p150, DCTN6-p27,
Ddx1, Deaf1, deltaCOP, Det, Dg, dgt2, dgt4, Dhc64C, Dhod, dia, Diap1, Dis3, dj-1beta, Dlc90F, Dlip2, dlt, DnaJ-60, DNAlig1, DNAlig4, dop, Dph1, Dpm2, Dpy-30L1, Dredd, Drice,
drm, Droj2, Dsor1, Dsp1, DUBAI, Dus2, Dyb, E(Pc), e(y)3, E2f2, ear, eas, ebi, eca, eco, Edem1, eEF1beta, eff, eIF1A, eIF2Bdelta, eIF3b, eIF3c, eIF3d1, eIF3l, eIF3m,
eIF4A, eIF4E1, eIF4H1, Eip63E, Elba2, elm, Elys, emc, EMC1, EMC2A, EMC3, EMC6, EMRE, EndoG, Enoph, Ent2, Epg5, epsilonCOP, ERR, escl, Etl1, Exo84, ey, Faf2, fand,
FBgn0001974, FBgn0002607, FBgn0005630, FBgn0010575, FBgn0011241, FBgn0015324, FBgn0019947, FBgn0021818, FBgn0028336, FBgn0028665, FBgn0031821, FBgn0031842, FBgn0032361, FBgn0032915, FBgn0033059, FBgn0033356, FBgn0033466, FBgn0034967, FBgn0035416, FBgn0035987, FBgn0037010, FBgn0050007, FBgn0051713, FBgn0052226, FBgn0053199,
FBgn0086899, FBgn0261882, FBgn0262511, Fbxl4, fdl, Fdx2, Fer1HCH, Fer2LCH, Fgop2, fh, Fibp, Fim, Fit1, fl(2)d, flfl, flr, FoxK, Fpps, frc, frj, fry, Fs(2)Ket, fs(2)ltoPP43, fsd, fwe,
G9a, GABPI, gammaCOP, gb, GCC185, Gcn5, Gdi, Gen, gfzf, Glg1, glo, GluProRS, Gmd, Gmppa, Golgin97, Gorab, Gp210, Gp93, Gpat4, Gprk2, Grip71, Grip84, gro, grsm, Grx1,
Grx3, gw, Gyc76C, Hacl, halo, hang, Hat1, hd, heix, Hel25E, HemK2, Herp, Hgsnat, Hip14, HIPP1, Hmgs, Hmr, Hmt4-20, Hmu, homer, how, Hph, Hr96, Hrb87F, Hrb98DE,
Hrd3, hrg, Hs2st, Hs6st, Hsc70-5, Hsp110, Hsp83, hth, HtrA2, Hyls1, hyx, hzg, Ibf1, Ibf2, Ice1, icln, Ide, IFT46, IKKbeta, Ilk, Incenp, Ing5, Ino80, insb, insv,
IntS10, IntS12, IntS6, IPIP, iPLA2-VIA, Irbp18, Ire1, Iswi, ix, janA, janB, jigr1, JMJD6, Jupiter, jvl, Kap-alpha3, Kat60, Kcmf1, Kdm3, kdn, KLHL18, Klp10A, Klp3A, Klp61F, Kpc1,
Kpc2, kra, KrT95D, kud, kuk, kuz, l(1)G0020, l(2)gd1, l(2)k01209, l(2)k05819, l(3)05822, l(3)07882, l(3)73Ah, l(3)neo43, L2HGDH, La, lace, Lam, lark, Larp4B, Las, LBR, Ldaf1, lds, Lerp,
LeuRS-m, Lhr, lig, lilli, lin, lin-52, Lint-O, Liprin-alpha, Lnpk, loaf, lok, Lon, Lrch, Lst8, lva, Lztr1, m-cup, M6, Madm, Magi, MagR, mahj, MAN1, MBD-like, mbf1,
Mccc1, Mcm2, Mcm5, Mcr, MCTS1, MED16, MED22, MED25, MED27, MED6, MED7, MED8, Mef2, Megf8, MESK2, MESR4, Mettl2, Mettl3, Mettl4, mfrn, Mgtor, mi, Mi-2, mib1, mio,
mip130, Mipp2, Miro, mld, Mms19, Mnat9, Mob2, Mondo, mor, Mpp6, Mppe, mRF1, MRG15, Mrm2, mrn, MRP, mRpL10, mRpL11, mRpL15, mRpL16, mRpL17, mRpL18, mRpL2, mRpL24, mRpL27,
mRpL34, mRpL37, mRpL4, mRpL47, mRpL48, mRpL49, mRpL51, mRpL55, mRpL9, mRpS10, mRpS16, mRpS17, mRpS18A, mRpS18B, mRpS18C, mRpS21, mRpS23, mRpS24, mRpS30, mRpS31, mRRF2, Mrtf, ms(3)K81, msb1l, Msh6,
msi, Mt2, mTerf3, MTF-1, mthl1, mTTF, mu2, mus201, mus301, mus304, mute, Muted, Mvb12, Mvk, Naa80, Nab2, Nadk1a, Nak, Naus, Naxe, ncd, ncm, Ncoa6, ND-15, ND-18,
ND-42, ND-ASHI, NdufV3, nej, Nep1, nesd, neur, NFAT, Nfs1, Nhe3, Nin, NiPp1, Nipped-B, nito, Nmd3, Nmda1, nmo, Nnp-1, Noa36, Noc3, noi, Non2, Nop60B, not, Nprl2,
Nrx-IV, Nsf2, nsl1, nst, Nsun2, ntc, Ntmt, NTPase, Nubp2, nudE, Nufip, numb, Nup153, Nup214, Nup35, Nup37, Nup62, nxf2, oaf, ocm, Oda, okr, Opbp, p24-2, Paf-AHalpha,
par-6, Paris, pasi2, Patr-1, Patronin, pbl, pch2, Pcif1, pcm, pcs, Pdha, Pdp, Pdrg1, pds5, pea, peng, Pepck2, Pex11ab, Pex13, Pex14, Pex16, Pfdn6, Pgam5, PGAP1, Pgi,
pho, phol, Piezo, PIG-A, PIG-C, PIG-F, PIG-L, PIG-P, Pih1D1, Pink1, Pino, Pitslre, Pkn, Plap, Plc21C, Pldn, pll, pn, PNPase, pnt, PolD1, Polr1B, Polr1H, Polr2J, Polr3B,
Polr3C, Polr3D, Polr3H, Polr3I, Pop4, por, Pp2C1, Pp4-19C, Ppa, Ppcdc, Ppcs, PpD3, ppk29, ppl, Prim1, Prosalpha1, Prosalpha1R, Prosalpha2, Prosalpha7, Prp19, Prp3, Prp31, Prp39, prtp, Prx6a,
Psf2, Psi, psidin, PSMG1, psq, Pten, PTP-ER, Ptp99A, Ptpa, PTPMT1, puml, Pus1, Pus10, Qtzl, r2d2, Rab10, Rab11, Rab23, Rab30, Rab35, Rab39, Rab3GAP1, Rab4, Rab40, Rab5,
RabGGTb, RabX1, Rac1, RAF2, RagA-B, Rai1, Ranbp21, Ras85D, raskol, rb, Rb97D, Rbcn-3B, Rbf, Rbf2, Rbp1, Rcc1, Rcd-1, Rcd1, Rcd4, rdx, ReepA, Reps, retm, Rga, rgr,
Rh4, Rhau, Rheb, rho-7, Rho1, RhoBTB, RhoGAP54D, RhoGAP71E, RhoGAP92B, RhoGAP93B, RhoGEF2, RhoU, Rich, rictor, rin, RIOK1, Rip11, Rlb1, Rme-8, RNaseZ, Rnb, roh, Rox8, RPA1, Rpi,
rpk, RpL18A, RpL32, RpL34a, RpL36A, RpL37-1, RpL6, Rpn5, Rpn8, RpS16, RpS17, RpS23, RpS25, RpS27, RpS4, RpS6, RpS7, RpS8, Rpt3, Rrp5, rswl, Rtel1, RtGEF, Rtnl2, rumi,
rux, S6KL, san, Sap130, Sas-4, sau, sba, Sbat, Sc2, SCCRO4, schlank, ScpX, SdhA, SdhC, Sec61alpha, SecS, Septin5, sesB, Set8, Setx, SF1, Sf3b3, Sf3b5, Sf3b6, Sfmbt,
shn, SIDL, Sin1, sip3, Sirt2, Ski6, SkpA, slam, Slh, Slik, Slimp, slmb, slmo, slpr, slv, SMC1, SMC3, SMC5, SmD2, SmE, smid, Smn, SMSr, Smug, snama,
Snap24, Snap29, Snapin, snf, Snrk, SNRPG, so, Socs16D, sol, Son, sowah, spag, spas, Spase22-23, Spc25, spdi, Spg7, spi, spin, spoon, Sps1, Spt6, Spt7, Srp54, Srp54k,
Srrm1, srw, Srx, Sry-beta, Ssb-c31a, Ssl1, Ssrp, Ssu72, stac, Stat92E, stck, step, sti, Su(H), Su(P), su(sable), Su(Tpl), Su(var)205, Su(var)3-3, Su(z)12, Surf6, sut1, SuUR, Svip, Syb,
Sym, Sys1, Taf13, TAF1C-like, Taf4, Taf7, Taf8, tal-1A, tal-2A, tal-3A, tal-AA, tamo, Tango11, Tango2, Tango6, tara, Task7, Taz, Tbc1d22, TBPH, Tctp, temp, Ten-m, TfIIA-L, TfIIB,
THADA, Tim10, Tip60, TM9SF2, Tmem18, TMEM216, Tmep, tna, Tnpo, Tnpo-SR, Tom7, Topors, TORIP, Tpc1, tral, Trap1, Trax, trbl, Trf4-1, trio, Trl, Trmt112, Trmt6, Trp1, trr,
Try29F, Tsp97E, Ttc19, tth, TTLL12, ttv, Tudor-SN, twf, Txl, tyf, U4-U6-60K, Uba4, Ubc7, Ube4B, Ubi-p63E, Ufm1, UGP, unc, Unc50, UQCR-6.4, UQCR-C2, Use1, usp, Usp12-46, Usp16-45,
Usp2, Usp20-33, Usp30, Usp5, Vav, ver, Vha14-1, Vha16-1, VhaM9.7-b, vimar, vir, vnc, Vps2, Vps26, Vps39, Vps50, Vps53, Vsp37A, wap, wapl, wb, wdn, Wdr33, Wdr37, wts,
XNP, yki, YME1L, Z600, Zcchc7, zen, zf30C, Zfrp8, Zip88E, Zn72D, zuc, Zw10
